ANAPC2 (Homo sapiens): relations recorded in Comparative Toxicogenomics Database
Gene-to-gene relations here were derived automatically, often by joining two papers through a shared chemical. They need not mean that one gene acts on the other.

ANAPC2 has its expression controlled by CYP3A4 [PMID 33884520].
ANAPC2 has its state changed by ABCB1 [PMID 15861398, 21903591]; ABCG2 [PMID 19232821, 21903591]; AKR1B1 [PMID 21903591, 37257577]; SLC22A4 [PMID 21903591, 37453608]; SLC22A5 [PMID 21903591, 37453608]; SLC29A4 [PMID 21903591, 37453608]; SLC9A1 [PMID 21903591].
ANAPC2 is affected by Aflatoxin B2 alpha [PMID 30157460]; Copper [PMID 30911355]; FR900359 [PMID 37730182]; Selenium [PMID 19244175]; acrolein [PMID 26719373]; aflatoxin B1 [PMID 30157460]; aristolochic acid A [PMID 33212167]; benzo[e]pyrene [PMID 30157460]; bisphenol A [PMID 35628146]; bisphenol F [PMID 31601247]; caffeine [PMID 35688186]; chelator [PMID 30911355]; cobalt dichloride [PMID 19376846]; coumarin [PMID 35688186]; doxorubicin [PMID 21903591]; fulvestrant [PMID 31601247]; gold molecular entity [PMID 34973136]; ivermectin [PMID 32959892]; lead(0) [PMID 19921347]; methapyrilene [PMID 30157460]; nocodazole [PMID 21903591]; sunitinib [PMID 31533062]; valproic acid [PMID 29154799].
ANAPC2 is in a complex with CCAR1.